RHEA:47312: estrone + reduced [NADPH--hemoprotein reductase] + O2 = 15alpha-hydroxyestrone + oxidized [NADPH--hemoprotein reductase] + H2O + H(+)

Left side:
- estrone: CHEBI:17263; formula C18H22O2, charge 0; SMILES C[C@]12CC[C@@H]3c4ccc(O)cc4CC[C@H]3[C@@H]1CCC2=O
- reduced [NADPH--hemoprotein reductase]: GENERIC:11964; reactive part FMNH2 (CHEBI:57618)
- O2 [dioxygen]: CHEBI:15379; formula O2, charge 0; SMILES O=O
Right side:
- 15alpha-hydroxyestrone [15α-hydroxyestrone]: CHEBI:87618; formula C18H22O3, charge 0; SMILES C[C@]12CC[C@@H]3c4ccc(O)cc4CC[C@H]3[C@@H]1[C@@H](O)CC2=O
- oxidized [NADPH--hemoprotein reductase]: GENERIC:11965; reactive part FMN (CHEBI:58210)
- H2O [water]: CHEBI:15377; formula H2O, charge 0; SMILES O
- H(+) [hydron]: CHEBI:15378; formula H, charge 1; SMILES [H+]
Reaction SMILES (left to right): [H][C@@]12CCC3=C(C=CC(O)=C3)[C@@]1([H])CC[C@]1(C)C(=O)CC[C@@]21[H].CC1=C(C)C=C2C(=C1)NC1=C(NC(=O)NC1=O)N2C[C@H](O)[C@H](O)[C@H](O)COP(=O)([O-])[O-].O=O>>[H][C@@]12CCC3=C(C=CC(O)=C3)[C@@]1([H])CC[C@]1(C)C(=O)C[C@H](O)[C@@]21[H].CC1=C(C)C=C2C(=C1)/N=C1/C(=O)[N-]C(=O)N=C1N2C[C@H](O)[C@H](O)[C@H](O)COP(=O)([O-])[O-].[H]O[H].[H+]
Status: approved, chemically balanced.

Enzymes curated in Swiss-Prot (12 proteins, 12 organisms):
- Homo sapiens (Human): CYP1A1, Cytochrome P450 1A1 (P04798; physiological direction left-to-right; experimental; PMID:12865317, PMID:15805301)
- Balaenoptera acutorostrata (Common minke whale) (Balaena rostrata): CYP1A1, Cytochrome P450 1A1 (Q3LFU0; physiological direction left-to-right; by similarity)
- Canis lupus familiaris (Dog) (Canis familiaris): CYP1A1, Cytochrome P450 1A1 (P56590; physiological direction left-to-right; by similarity)
- Cavia porcellus (Guinea pig): CYP1A1, Cytochrome P450 1A1 (Q06367; physiological direction left-to-right; by similarity)
- Felis catus (Cat) (Felis silvestris catus): CYP1A1, Cytochrome P450 1A1 (Q5KQT7; physiological direction left-to-right; by similarity)
- Macaca fascicularis (Crab-eating macaque) (Cynomolgus monkey): CYP1A1, Cytochrome P450 1A1 (P33616; physiological direction left-to-right; by similarity)
- Macaca mulatta (Rhesus macaque): CYP1A1, Cytochrome P450 1A1 (Q6GUR1; physiological direction left-to-right; by similarity)
- Mesocricetus auratus (Golden hamster): CYP1A1, Cytochrome P450 1A1 (Q00557; physiological direction left-to-right; by similarity)
- Mus musculus (Mouse): Cyp1a1, Cytochrome P450 1A1 (P00184; physiological direction left-to-right; by similarity)
- Oryctolagus cuniculus (Rabbit): CYP1A1, Cytochrome P450 1A1 (P05176; physiological direction left-to-right; by similarity)
- Ovis aries (Sheep): CYP1A1, Cytochrome P450 1A1 (P56591; physiological direction left-to-right; by similarity)
- Rattus norvegicus (Rat): Cyp1a1, Cytochrome P450 1A1 (P00185; physiological direction left-to-right; by similarity)

Literature: PMID:12865317
